Curated chemical-gene interactions, Comparative Toxicogenomics Database
Organism: Homo sapiens

The compound results in increased expression of mRNA:
- CCL20, CCL4, CCL5, CCR1, CCR4, CTLA4, CXCL11, CXCL2, CXCL8, IL12A, IL6 (PMID 27757495)
- ATF4, BAX, CASP3, CYCS, DDIT3, GADD45A, HSPA5 (PMID 31891755)
- METTL14, METTL3, NFE2L2, YTHDC2, YTHDF1, YTHDF2, YTHDF3 (PMID 33496827)
- BCL2, CASP9, MIR21, MIRLET7D (PMID 39414224)
- KDM5B, KDM5C (PMID 24280379)
- MUC5AC, MUC5B (PMID 24496642)
- BIRC8 (PMID 25800559)
- CYP1B1 (PMID 24614526)

The compound results in decreased expression of mRNA:
- ACKR3, CXCL1, CXCR4, CXCR5, FOXP3, KITLG, TP53 (PMID 27757495)
- CDH1, CDH2, CTNNB1, GJA1, GJC1, MIR20B, MIR222 (PMID 39414224)
- GRIN1, LPO, MTOR, OLIG2, SHANK2, SLC6A4 (PMID 34748853)
- ALKBH5, FTO, KEAP1 (PMID 33496827)
- CLDN3, CLDN4, OCLN (PMID 27153755)
- BCL2 (PMID 31891755)
- MIR27B (PMID 24614526)

The compound results in increased expression of protein:
- ATF4, BAX, CYCS, DDIT3, EIF2AK3, GADD45A, HSPA5 (PMID 31891755)
- BCL2 (PMID 39414224)
- BIRC8 (PMID 25800559)
- CYP1B1 (PMID 24614526)
- NFE2L2 (PMID 33496827)

The compound affects the expression of mRNA:
- CASP3, MIR155, MIR15B, MIR23B, MIRLET7B, MIRLET7E, MIRLET7I (PMID 39414224)

The compound results in decreased expression of protein:
- DIABLO, H2AX (PMID 25800559)
- BCL2 (PMID 31891755)
- GJC1 (PMID 39414224)
- KEAP1 (PMID 33496827)

The compound results in decreased activity of protein:
- DNMT1, DNMT3A, DNMT3B (PMID 24280379)

The compound results in increased methylation of promoter:
- KEAP1 (PMID 33496827)

The compound results in decreased methylation of promoter:
- NFE2L2 (PMID 33496827)

The compound results in increased methylation of mRNA:
- NFE2L2 (PMID 33496827)

The compound results in decreased cleavage of protein:
- PARP1 (PMID 25800559)

Interactions in context:
- the compound inhibits the reaction [ABCB1 protein results in decreased susceptibility to Doxorubicin] (PMID 34915026)
- the compound inhibits the reaction [AGT protein results in increased expression of MDM2 mRNA] (PMID 18206046)
- the compound inhibits the reaction [AGT protein results in increased expression of MDM2 protein] (PMID 18206046)
- EIF2AK3 protein affects the reaction [the compound results in increased expression of ATF4 protein] (PMID 31891755)
- [the compound results in decreased chemical synthesis of Ceramides] which results in decreased expression of BAX protein (PMID 25195822)
- the compound results in decreased expression of and results in increased cleavage of CASP3 protein (PMID 31891755)
- [the compound results in decreased chemical synthesis of Ceramides] which results in decreased expression of CASP7 protein modified form (PMID 25195822)
- [the compound co-treated with ochratoxin A] results in increased activity of CAT protein (PMID 37633472)
- [the compound results in decreased chemical synthesis of Ceramides] which results in decreased expression of CDKN1A protein (PMID 25195822)
- illite inhibits the reaction [the compound results in decreased expression of CLDN3 mRNA] (PMID 27153755)
- illite inhibits the reaction [the compound results in decreased expression of CLDN4 mRNA] (PMID 27153755)
- 4-phenylbutyric acid inhibits the reaction [the compound results in increased expression of DDIT3 protein] (PMID 31891755)
- EIF2AK3 protein affects the reaction [the compound results in increased expression of DDIT3 protein] (PMID 31891755)
- thermozymocidin inhibits the reaction [the compound results in increased expression of DDIT3 protein] (PMID 31891755)
- the compound inhibits the reaction [[Sorafenib co-treated with Vorinostat] affects the localization of and results in increased activity of FAS protein] (PMID 18787411)
- [the compound co-treated with ochratoxin A] affects the activity of GPX1 protein (PMID 37633472)
- 4-phenylbutyric acid inhibits the reaction [the compound results in increased expression of HSPA5 protein] (PMID 31891755)
- thermozymocidin inhibits the reaction [the compound results in increased expression of HSPA5 protein] (PMID 31891755)
- [the compound results in increased methylation of KEAP1 promoter] which results in decreased expression of KEAP1 mRNA (PMID 33496827, 33496827)
- the compound results in increased expression of and results in increased activity of MBD2 protein (PMID 24280379)
- [the compound results in decreased expression of MIR27B mRNA] which results in increased expression of NFE2L2 mRNA (PMID 33496827)
- [the compound results in decreased expression of MIR27B mRNA] which results in increased expression of NFE2L2 protein (PMID 33496827)
- MIR27B mRNA inhibits the reaction [the compound results in increased expression of NFE2L2 mRNA] (PMID 33496827)
- MIR27B mRNA inhibits the reaction [the compound results in increased expression of NFE2L2 protein] (PMID 33496827)
- the compound results in increased expression of and results in increased secretion of MUC5AC protein (PMID 24496642)
- the compound results in increased expression of and results in increased secretion of MUC5B protein (PMID 24496642)
- [the compound results in decreased methylation of NFE2L2 promoter] which results in increased expression of NFE2L2 mRNA (PMID 33496827, 33496827)
- illite inhibits the reaction [the compound results in decreased expression of OCLN mRNA] (PMID 27153755)
- the compound inhibits the reaction [Daunorubicin results in decreased expression of SERPINE1 protein] (PMID 11336794)
- [the compound results in decreased chemical synthesis of Ceramides] which affects the splicing of and results in decreased expression of TP53 mRNA (PMID 25195822)
- [the compound results in decreased chemical synthesis of Ceramides] which results in decreased phosphorylation of TP53 protein modified form (PMID 25195822)
- the compound inhibits the reaction [Doxorubicin results in increased expression of UGCG mRNA] (PMID 18245173)

Effects on cell and tissue processes:
- the compound inhibits the reaction [gamma-Tocopherol results in increased apoptotic DNA fragmentation], in Prostate, Cell Line, Tumor (PMID 15596715)
- 4-phenylbutyric acid inhibits the reaction [the compound results in increased apoptotic process], in Stomach, Epithelial Cells, Cell Line (PMID 31891755)
- the compound inhibits the reaction [AGT protein results in increased apoptotic process], in Umbilical Cord, Endothelial Cells, Cells, Cultured (PMID 18206046)
- the compound inhibits the reaction [cacalol results in increased apoptotic process], in Breast, Cell Line, Tumor (PMID 20665104)
- the compound inhibits the reaction [Daunorubicin results in increased apoptotic process], in U937 Cells (PMID 7634330)
- the compound inhibits the reaction [Daunorubicin results in increased apoptotic process], in Blood Cells (PMID 10779437)
- the compound inhibits the reaction [Etoposide results in increased apoptotic process], in Jurkat Cells (PMID 18270325)
- the compound inhibits the reaction [methanandamide results in increased apoptotic process], in Neuroglia, Cell Line, Tumor (PMID 15361550)
- the compound results in increased apoptotic process, in Stomach, Epithelial Cells, Cell Line (PMID 31891755)
- the compound results in increased apoptotic process, in HEK293 Cells (PMID 39414224)
- the compound results in increased apoptotic process, in Kidney Tubules, Proximal, Cell Line, Tumor (PMID 39414224)
- thermozymocidin inhibits the reaction [the compound results in increased apoptotic process], in Stomach, Epithelial Cells, Cell Line (PMID 31891755)
- the compound inhibits the reaction [Nocodazole results in decreased cell cycle], in Fibroblasts, Cell Line (PMID 9716505)
- 7-methyl-5-(1-((3-(trifluoromethyl)phenyl)acetyl)-2,3-dihydro-1H-indol-5-yl)-7H-pyrrolo(2,3-d)pyrimidin-4-amine inhibits the reaction [the compound results in increased cell death], in Stomach, Epithelial Cells, Cell Line (PMID 31891755)
- Bentonite inhibits the reaction [the compound results in increased cell death], in Caco-2 Cells (PMID 27153755)
- EIF2AK3 protein affects the reaction [the compound results in increased cell death], in Stomach, Epithelial Cells, Cell Line (PMID 31891755)
- the compound results in increased cell death, in Caco-2 Cells (PMID 27153755)
- the compound results in increased cell death, in Stomach, Epithelial Cells, Cell Line (PMID 31891755)
- illite inhibits the reaction [the compound results in increased cell death], in Caco-2 Cells (PMID 27153755)
- Smectite inhibits the reaction [the compound results in increased cell death], in Caco-2 Cells (PMID 27153755)
- the compound results in decreased cell population proliferation, in Hep G2 Cells (PMID 25800559)
- the compound affects cellular calcium ion homeostasis, in Neurons, Cell Line, Tumor (PMID 34748853)
- [the compound affects cellular calcium ion homeostasis] which results in increased abundance of Calcium, in Neurons, Cell Line, Tumor (PMID 34748853)
- 4-phenylbutyric acid inhibits the reaction [the compound results in decreased cellular metabolic process], in Stomach, Epithelial Cells, Cell Line (PMID 31891755)
- 7-methyl-5-(1-((3-(trifluoromethyl)phenyl)acetyl)-2,3-dihydro-1H-indol-5-yl)-7H-pyrrolo(2,3-d)pyrimidin-4-amine inhibits the reaction [the compound results in decreased cellular metabolic process], in Stomach, Epithelial Cells, Cell Line (PMID 31891755)
- EIF2AK3 protein affects the reaction [the compound results in decreased cellular metabolic process], in Stomach, Epithelial Cells, Cell Line (PMID 31891755)
- the compound inhibits the reaction [fatostatin results in decreased cellular metabolic process], in MCF-7 Cells (PMID 30140005)
- the compound inhibits the reaction [fatostatin results in decreased cellular metabolic process], in Mammary Glands, Human, Cell Line, Tumor (PMID 30140005)
- the compound results in decreased cellular metabolic process, in Stomach, Epithelial Cells, Cell Line (PMID 31891755)
- the compound results in increased cellular metabolic process, in Neurons, Cell Line, Tumor (PMID 34748853)
- thermozymocidin inhibits the reaction [the compound results in decreased cellular metabolic process], in Stomach, Epithelial Cells, Cell Line (PMID 31891755)
- the compound inhibits the reaction [fatostatin results in decreased cysteine-type endopeptidase activity involved in apoptotic process], in Mammary Glands, Human, Cell Line, Tumor (PMID 30140005)
- the compound inhibits the reaction [fatostatin results in increased cysteine-type endopeptidase activity involved in apoptotic process], in MCF-7 Cells (PMID 30140005)
- the compound results in decreased gap junction-mediated intercellular transport, in HEK293 Cells (PMID 39414224)
- the compound results in decreased gap junction-mediated intercellular transport, in Kidney Tubules, Proximal, Cell Line, Tumor (PMID 39414224)
- [the compound results in decreased chemical synthesis of Ceramides] which results in decreased positive regulation of apoptotic process, in Ovary, Cell Line, Tumor (PMID 25195822)
- the compound results in increased positive regulation of apoptotic process, in Liver, Cell Line, Tumor (PMID 28935499)
- [deoxynivalenol results in increased susceptibility to the compound] which results in decreased positive regulation of cell death, in Liver, Cell Line, Tumor (PMID 28935499)
- the compound promotes the reaction [deoxynivalenol results in decreased positive regulation of cell population proliferation], in Liver, Cell Line, Tumor (PMID 28935499)
- the compound results in increased positive regulation of necrotic cell death, in Liver, Cell Line, Tumor (PMID 28935499)
- the compound affects reactive oxygen species metabolic process, in Hep G2 Cells (PMID 33496827)
- the compound affects reactive oxygen species metabolic process, in Neurons, Cell Line, Tumor (PMID 34748853)
- [the compound affects reactive oxygen species metabolic process] which results in decreased abundance of Reactive Oxygen Species, in Neurons, Cell Line, Tumor (PMID 34748853)
- [the compound affects reactive oxygen species metabolic process] which results in increased abundance of Reactive Oxygen Species, in Hep G2 Cells (PMID 33496827)
- [the compound co-treated with ochratoxin A] affects regulation of cell cycle phase transition, in Bone Marrow, Cell Line, Tumor (PMID 37633472)
- the compound results in increased RNA methylation, in Hep G2 Cells (PMID 33496827)
- [the compound results in increased RNA methylation] which results in increased abundance of N-methyladenosine, in Hep G2 Cells (PMID 33496827)
- [[the compound results in increased RNA methylation] which results in increased abundance of N-methyladenosine] which results in increased methylation of KEAP1 mRNA, in Hep G2 Cells (PMID 33496827)
- [[the compound results in increased RNA methylation] which results in increased abundance of N-methyladenosine] which results in increased methylation of NFE2L2 mRNA, in Hep G2 Cells (PMID 33496827)

Compound: fumonisin B1 (MeSH C056933)
